Organism: Homo sapiens

Regulation collected from pathway and interaction resources:
- AR (Androgen receptor) regulates transcription of [this gene product] [HTRIdb; PMID 20610535]
- Binding partners, no direction known: APPBP2 [HuRI, IntAct; PMID 25416956, 32296183]

Intercellular roles and location: intracellular, plasma membrane, receptor, transmembrane

Target: LANCL2
Identifier: Q9NS86
Protein name: LanC-like protein 2